An enzyme

## Reaction
succinyl-CoA + (S)-2,3,4,5-tetrahydropyridine-2,6-dicarboxylate + H2O = CoA + N-succinyl-L-2-amino-6-oxoheptanedioate

## Reactions in KEGG
Succinyl-CoA + 2,3,4,5-Tetrahydrodipicolinate + H2O <=> CoA + N-Succinyl-2-L-amino-6-oxoheptanedioate (R04365)

## Substrates
succinyl-CoA; (S)-2,3,4,5-tetrahydropyridine-2,6-dicarboxylate; H2O

## Products
CoA; N-succinyl-L-2-amino-6-oxoheptanedioate

## Pathways
Lysine biosynthesis (map00300)
Metabolic pathways (map01100)
Microbial metabolism in diverse environments (map01120)

This enzyme is 2,3,4,5-tetrahydropyridine-2,6-dicarboxylate N-succinyltransferase.
EC 2.3.1.117
Class: Transferases > Acyltransferases > Transferring groups other than aminoacyl groups
Systematic name: succinyl-CoA:(S)-2,3,4,5-tetrahydropyridine-2,6-dicarboxylate N-succinyltransferase
Also called: tetrahydropicolinate succinylase; tetrahydrodipicolinate N-succinyltransferase; tetrahydrodipicolinate succinyltransferase; succinyl-CoA:tetrahydrodipicolinate N-succinyltransferase; succinyl-CoA:2,3,4,5-tetrahydropyridine-2,6-dicarboxylate N-succinyltransferase

## Comment
Involved in the biosynthesis of lysine in bacteria (including cyanobacteria) and higher plants. The 1992 edition of the Enzyme List erroneously gave the name 2,3,4,5-tetrahydropyridine-2-carboxylate N-succinyltransferase to this enzyme.

## Orthologs
2,3,4,5-tetrahydropyridine-2,6-dicarboxylate N-succinyltransferase (dapD, K00674): E. coli dapD

## History
EC 2.3.1.117 created 1989, modified 2001

## References
Simms SA et al. Purification and characterization of succinyl-CoA: tetrahydrodipicolinate N-succinyltransferase from Escherichia coli. J Biol Chem 259:2734-41 (1984) PMID:6365916
